Curated chemical-gene interactions, Comparative Toxicogenomics Database
Organism: Felis catus

Interactions in context:
- BCHE protein results in increased hydrolysis of the compound (PMID 4985882)
- the compound inhibits the reaction [BCHE protein results in increased hydrolysis of butyrylcholine] (PMID 4985882)

Compound: Succinylcholine (MeSH D013390)
